Category: Calmodulin
Organism: Homo sapiens
Source: UniProt family, family

Members (6):
CALM1, CALM2, CALM3, CALML3, CALML4, CALML6